OptFlux repository model iSO783: Carbon Fixation
Organism: Shewanella oneidensis MR-1
1 reaction and 1 gene.

1. Phosphoribulokinase, EC 2.7.1.19
   ATP + D Ribulose 5 phosphate -> ADP + H + D Ribulose 1 5 bisphosphate  (cytosol)
   Genes: SO0878